NACC1 (Homo sapiens): relations recorded in Comparative Toxicogenomics Database
Pathway Commons computed the links between genes from records about chemicals. Many just mean that two genes share a chemical or a treatment in the cited papers.

NACC1 has its state changed by OGA.
NACC1 is affected by 17beta-estradiol [PMID 23019147]; CGP 52608 [PMID 28238834]; Copper [PMID 20971185]; Delta(9)-tetrahydrocannabinol [PMID 29691375, 32272438]; FR900359 [PMID 37730182]; Resveratrol [PMID 23557933]; aristolochic acid A [PMID 33212167]; benzo[a]pyrene [PMID 30157460]; chloroquine [PMID 21743489]; dicrotophos [PMID 28302478]; doxorubicin [PMID 29803840]; enzyme inhibitor [PMID 23301498]; ivermectin [PMID 32959892]; ozone [PMID 35430440]; sodium arsenite [PMID 34032870]; sunitinib [PMID 31533062].
NACC1 is in a complex with RORA.